Troglitazone
Bos taurus, Comparative Toxicogenomics Database, MeSH D000077288

Troglitazone results in increased expression of protein:
- ASS1 (PMID 18375203)
- KDR (PMID 14593122)

Troglitazone results in increased phosphorylation of protein:
- AKT1 (PMID 14593122)

Troglitazone results in increased expression of mRNA:
- ASS1 (PMID 18375203)

Troglitazone results in increased susceptibility to protein:
- INS (PMID 7956951)

Troglitazone affects the phosphorylation of protein:
- NOS3 (PMID 14593122)

Interactions in context:
- bisphenol A diglycidyl ether inhibits the reaction [Troglitazone results in increased phosphorylation of AKT1 protein] (PMID 14593122)
- Troglitazone promotes the reaction [PPARG protein binds to ASS1 promoter] (PMID 18375203)
- Troglitazone promotes the reaction [[PPARG protein binds to ASS1 promoter] which results in increased expression of ASS1 mRNA] (PMID 18375203, 18375203)
- [Troglitazone results in increased expression of ASS1 protein] which results in increased abundance of Nitric Oxide (PMID 18375203)
- Troglitazone promotes the reaction [INS protein results in increased expression of CEBPA mRNA] (PMID 7956951)
- [Troglitazone co-treated with INS protein] results in increased abundance of Lipids (PMID 21967882)
- [Troglitazone co-treated with INS protein] results in increased expression of LPL mRNA (PMID 21967882)
- Troglitazone inhibits the reaction [TNF protein inhibits the reaction [INS protein results in increased expression of SLC2A4 mRNA]] (PMID 7956951)
- bisphenol A diglycidyl ether inhibits the reaction [Troglitazone results in increased expression of KDR protein] (PMID 14593122)
- bisphenol A diglycidyl ether inhibits the reaction [Troglitazone affects the phosphorylation of NOS3 protein] (PMID 14593122)
- Okadaic Acid inhibits the reaction [Troglitazone results in decreased activity of and results in decreased phosphorylation of RPS6KB1 protein] (PMID 16825603)
- Sirolimus promotes the reaction [Troglitazone results in decreased activity of and results in decreased phosphorylation of RPS6KB1 protein] (PMID 16825603)
- Troglitazone results in decreased activity of and results in decreased phosphorylation of RPS6KB1 protein (PMID 16825603)
